A compound

Properties:
* Formula: C15H16O4
* Exact mass: 260.1049
* Mol weight: 260.28

The compound described above: Cyperine
KEGG compound C09923

Cross-references:
* CAS: 33716-82-4
* PubChem: 12109
* ChEBI: 4041
* KNApSAcK: C00002985
* NIKKAJI: J88.880J
